Possible Homo sapiens genes, matched automatically to the figure's text: GNAQ, GNA11, GNA14, GNA15, PLCB1, PLCB2, PLCB3, PLCB4, MTG1, GNAO1, GNAI1, GNAI2, GNAI3, GNAT1, GNAT2, GNAT3, GNAZ, FZD4, NMUR1, LPAR3, LGR6, MRGPRX3, MRGPRX4, GPR151, OXER1, GPRC6A, MRGPRX1, VN1R17P, GPR166P, GRM1, GRM2, GRM3, GRM4, GRM5, GRM6, GRM7, GRM8, CASR, GABBR1, GABBR2, GPR156, GPR158, GPR179, GPRC5A, GPRC5B, GPRC5C, GPRC5D, PAEP

Caption: Schematic representation of the model for partially adapting PIP2 hydrolysis induced by the Gq pathway. Initial PIP2 hydrolysis upon Gq–GPCR activation is due to the formations of highly efficient GαqGTP–PLCβ–Gβγ sandwich complex. The subsequent partial adaptation (recovery) of the hydrolysis, indicated by the PIP2 synthesis, is due to the dissociation of Gβγ from this complex. Therefore, the steady-state partial PIP2 hydrolysis is primarily governed by the less-efficient GαqGTP–PLCβ complex. Injection of fresh Gβγ (from other GPCR pathways) converts GαqGTP–PLCβ to the sandwich complex, rescuing the PIP2 hydrolysis. The ability of Gβγ to stay bound to the PM is determined by the PM affinity of Gγ in the Gbγ dimer. Therefore, in the presence of Gβγ with high-PM affinity Gγ such as Gγ3, the PIP2 hydrolysis adaptation is slower than that of cells expressing low-PM affinity Gγ9. PIP2, phosphatidylinositol 4,5-bisphosphate; PLCβ, phospholipase C β.
Paper: Dissociation of the G protein βγ from the Gq–PLCβ complex partially attenuates PIP2 hydrolysis. Dinesh Kankanamge, et al. J Biol Chem. 2021 Jan-Jun;296:100702. PMC8138763, F6
Pathway figure: Dissociation of the G protein BG from the Gq–PLCB complex partially attenuates PIP2 hydrolysis
